IMP biosynthesis via de novo pathway in Neisseria meningitidis serogroup C / serotype 2a (strain ATCC 700532 / DSM 15464 / FAM18)

Class: Purine metabolism

Sub-pathway: 5-amino-1-(5-phospho-D-ribosyl)imidazole from N(2)-formyl-N(1)-(5-phospho-D-ribosyl)glycinamide
Step 2 of 2: Phosphoribosylformylglycinamidine cyclo-ligase, gene purM (NMC1152), UniProt A1KU60, EC 6.3.3.1
  2-formamido-N(1)-(5-O-phospho-beta-D-ribosyl)acetamidine + ATP = 5-amino-1-(5-phospho-beta-D-ribosyl)imidazole + ADP + phosphate + H(+) [RHEA:23032]
  Location: Cytoplasm
  Evidence for the pathway: by sequence model

Sub-pathway: 5-formamido-1-(5-phospho-D-ribosyl)imidazole-4-carboxamide from 5-amino-1-(5-phospho-D-ribosyl)imidazole-4-carboxamide (10-formyl THF route)
Step 1 of 1: Bifunctional purine biosynthesis protein PurH, gene purH (NMC0963), UniProt A1KTP9, EC 2.1.2.3, 3.5.4.10
  (6R)-10-formyltetrahydrofolate + 5-amino-1-(5-phospho-beta-D-ribosyl)imidazole-4-carboxamide = 5-formamido-1-(5-phospho-D-ribosyl)imidazole-4-carboxamide + (6S)-5,6,7,8-tetrahydrofolate [RHEA:22192]
  IMP + H2O = 5-formamido-1-(5-phospho-D-ribosyl)imidazole-4-carboxamide [RHEA:18445]
  Evidence for the pathway: by sequence model

Sub-pathway: IMP from 5-formamido-1-(5-phospho-D-ribosyl)imidazole-4-carboxamide
Step 1 of 1: Bifunctional purine biosynthesis protein PurH, gene purH (NMC0963), UniProt A1KTP9, EC 2.1.2.3, 3.5.4.10
  (6R)-10-formyltetrahydrofolate + 5-amino-1-(5-phospho-beta-D-ribosyl)imidazole-4-carboxamide = 5-formamido-1-(5-phospho-D-ribosyl)imidazole-4-carboxamide + (6S)-5,6,7,8-tetrahydrofolate [RHEA:22192]
  IMP + H2O = 5-formamido-1-(5-phospho-D-ribosyl)imidazole-4-carboxamide [RHEA:18445]
  Evidence for the pathway: by sequence model
